A human disease entry

Genes:
- (CCHS1) PHOX2B (paired like homeobox 2B)
- (CCHS2) MYOH1 (myosin IH)
- (CCHS3) LBX1 (ladybird homeobox 1)
- ASCL1 (achaete-scute family bHLH transcription factor 1)

This disease is Congenital central hypoventilation syndrome.
KEGG disease H00916
Category: Nervous system disease

Congenital central hypoventilation syndrome (CCHS) is a disorder characterized by an idiopathic failure of the automatic control of breathing. It is frequently associated with a broad spectrum of dysautonomic symptoms, suggesting the involvement of genes widely expressed in the autonomic nervous system. In particular, the ASCL1-PHOX2A-PHOX2B developmental cascade was proposed as a candidate pathway. Recently, It has been showed that PHOX2B is the major CCHS locus, whose mutation accounts for 60% of cases.

Classification:
- Human diseases in ICD-11 classification > 07 Sleep-wake disorders > Sleep-related breathing disorders > 7A42  Sleep-related hypoventilation or hypoxemia disorders

Cross-references:
- ICD-11: 7A42.1
- MeSH: C536209
- OMIM: 209880 619482 619483

References:
- Sasaki A et al. Molecular analysis of congenital central hypoventilation syndrome. Hum Genet 114:22-6 (2003) doi:10.1007/s00439-003-1036-z
- Amiel J et al. Polyalanine expansion and frameshift mutations of the paired-like homeobox gene PHOX2B in congenital central hypoventilation syndrome. Nat Genet 33:459-61 (2003) PMID:12640453 [CCHS1]
- Spielmann M et al. Mutations in MYO1H cause a recessive form of central hypoventilation with autonomic dysfunction. J Med Genet 54:754-761 (2017) PMID:28779001 [CCHS2]
- Hernandez-Miranda LR et al. Mutation in LBX1/Lbx1 precludes transcription factor cooperativity and causes congenital hypoventilation in humans and mice. Proc Natl Acad Sci U S A 115:13021-13026 (2018) PMID:30487221 [CCHS3]
- de Pontual L et al. Noradrenergic neuronal development is impaired by mutation of the proneural HASH-1 gene in congenital central hypoventilation syndrome (Ondine's curse). Hum Mol Genet 12:3173-80 (2003) PMID:14532329 [ASCL1]
